Candidate Homo sapiens genes, from OCR of the figure and alias matching: NOS2, NOS3, NOS1

Caption: The pathway elucidating the production of nitric oxide (NO). NOS, NO synthase; NADP+, nicotinamide adenine dinucleotide phosphate; nNOS, neuronal NOS; iNOS, inducible NOS; eNOS, endothelial NOS.
Paper: The Potential Role of Nitric Oxide in Halting Cancer Progression Through Chemoprevention. Huzefa Vahora, et al. J Cancer Prev. 2016 Mar;21(1):1-12. PMC4819660, F1
Pathway figure: The pathway elucidating the production of nitric oxide (NO)
